Caption: A model of how LIN-28 and let-7fam microRNAs function in a reciprocal negative regulatory network. A summary of the genetic pathway determined by our results in which lin-28 and let-7fam post-transcriptionally exert reciprocal negative feedback on each other.
Paper: Trans-splicing of the C. elegans let-7 primary transcript developmentally regulates let-7 microRNA biogenesis and let-7 family microRNA activity. Charles Nelson, et al. Development. 2019 Mar 1;146(5):dev172031. PMC6432665, F7
Pathway figure: How LIN-28 and let-7fam microRNAs function in a reciprocal negative regulatory network
